Pathway figure: Neural orchestration of the lung cancer metastatic cascade and pre-metastatic niche formation
Paper: Molecular mechanisms and therapeutic targets in lung cancer–nerve crosstalk. Ziyang Xu, et al. Chin Med J Pulm Crit Care Med. 2026 Jun;4(2). PMC13323558, F4
Possible Homo sapiens genes, matched automatically to the figure's text: GDNF, VEGFC, MIF, IFITM1, AN

Caption: Neural orchestration of the lung cancer metastatic cascade and pre-metastatic niche formation. (A) Neural-driven local invasion and lymphovascular dissemination: In the primary tumor microenvironment, sympathetic fibers release NE, which binds to receptors on lung cancer cells to trigger EMT. Concurrently, nerve-derived factors such as VEGF-C and GDNF stimulate lymphangiogenesis, vasodilation, and PNI, thereby facilitating the systemic escape of tumor cells through newly formed neural and vascular conduits. (B) Sympathetic remodeling of the pre-metastatic niche: Primary lung cancer cells secrete exosomes into the systemic circulation to prime distant organs. In the lung parenchyma, sympathetic signaling recruits immunosuppressive populations, including MDSCs and macrophages. These exosomes act on local fibroblasts and macrophages to upregulate CCL1 and PD-L1 expression, creating a localized immunosuppressive microenvironment that supports the arrival and survival of disseminated tumor cells. (C) Organ-specific neural regulation of SCLC metastasis: In the brain, SCLC cells modulate the microglial state and activate serpins through the secretion of factors like α2-AP, IL-6, MIF, and downregulation of IFITM1, consequently maintaining an evasive, inhibitory state against host immune surveillance. In the bone microenvironment, SCLC-derived signals interact with β2-adrenergic receptors (β2-AR) on osteoblasts, triggering the RANKL signaling pathway to promote osteoclastogenesis and the subsequent establishment of bone metastatic lesions. α2-AP, Alpha-2-antiplasmin; β2-AR, Beta-2 adrenergic receptor; CCL1, C-C motif chemokine ligand 1; EMT, Epithelial-mesenchymal transition; GDNF, Glial cell line-derived neurotrophic factor; IFITM1, Interferon-induced transmembrane protein 1; IL-6, Interleukin 6; MDSCs, Myeloid-derived suppressor cells; MIF, Macrophage migration inhibitory factor; NE, Norepinephrine; PD-L1, Programmed death-ligand 1; PNI, Perineural invasion; RANKL, Receptor activator of nuclear factor kappa-b ligand; SCLC, Small cell lung cancer; VEGF-C, Vascular endothelial growth factor C
